Compound: 3-Ureidopropionate
KEGG compound C02642
Also called: 3-Ureidopropanoate; beta-Ureidopropionic acid; N-Carbamoyl-beta-alanine

## Properties
* Formula: C4H8N2O3
* Exact mass: 132.0535
* Mol weight: 132.12

## Reactions
* 3-Ureidopropionate + H2O <=> beta-Alanine + CO2 + Ammonia (R00905, EC 3.5.1.6)
* 5,6-Dihydrouracil + H2O <=> 3-Ureidopropionate (R02269, EC 3.5.2.2)

## Pathways
* Pyrimidine metabolism (map00240)
* beta-Alanine metabolism (map00410)
* Pantothenate and CoA biosynthesis (map00770)
* Metabolic pathways (map01100)

## Modules
* Pyrimidine degradation, uracil => beta-alanine, thymine => 3-aminoisobutanoate (M00046)

## Cross-references
* CAS: 462-88-4
* PubChem: 5621
* PDB-CCD: URP[PDBj]
* NIKKAJI: J39.569B
